Reaction: (8S)-3',8-cyclo-7,8-dihydroguanosine 5'-triphosphate + 5'-deoxyadenosine + L-methionine + Acceptor = Reduced acceptor + GTP + S-adenosyl-L-methionine
Not balanced or not checked.
Compounds:
- (8S)-3',8-cyclo-7,8-dihydroguanosine 5'-triphosphate (MNXM1100966; chebi:131766), C10H12N5O14P3, charge -4, SMILES NC1=NC2=C(N[C@H]3N2[C@@H]2O[C@H](COP(=O)([O-])OP(=O)([O-])OP(=O)([O-])[O-])[C@]3(O)[C@H]2O)C(=O)N1
- 5'-deoxyadenosine (MNXM1103313; chebi:17319), C10H13N5O3, charge 0, SMILES C[C@H]1O[C@@H](N2C=NC3=C2N=CN=C3N)[C@H](O)[C@@H]1O
- L-methionine (MNXM738804; chebi:57844), C5H11NO2S, charge 0, SMILES CSCC[C@H]([NH3+])C(=O)[O-]
- Acceptor (MNXM8975; keggC:C00028)
- Reduced acceptor (MNXM1102419; keggC:C00030)
- GTP (MNXM1103553; chebi:37565), C10H12N5O14P3, charge -4, SMILES NC1=NC2=C(N=CN2[C@@H]2O[C@H](COP(=O)([O-])OP(=O)([O-])OP(=O)([O-])[O-])[C@@H](O)[C@H]2O)C(=O)N1
- S-adenosyl-L-methionine (MNXM1363767; chebi:59789), C15H23N6O5S, charge 1, SMILES C[S+](CC[C@H]([NH3+])C(=O)[O-])C[C@H]1O[C@@H](N2C=NC3=C2N=CN=C3N)[C@H](O)[C@@H]1O

The same reaction in each source database:
- KEGG: GTP + S-Adenosyl-L-methionine + Reduced acceptor <=> (8S)-3',8-Cyclo-7,8-dihydroguanosine 5'-triphosphate + 5'-Deoxyadenosine + L-Methionine + Acceptor

Names: GTP 3',8-cyclase [(8S)-3',8-cyclo-7,8-dihydroguanosine 5'-triphosphate-forming]; GTP 3',8-cyclase
EC numbers: 4.1.99.22 (GTP 3',8-cyclase)
Source identifiers: KEGG R09394
MetaNetX MNXR112822
